Curated chemical-gene interactions, Comparative Toxicogenomics Database
Organism: Homo sapiens

The compound binds to protein:
- FABP1 (PMID 28864880)

Effects on cell and tissue processes:
- [the compound affects cholesterol metabolic process] which affects the abundance of Cholesterol, in Serum (PMID 33993001)
- [the compound affects cholesterol metabolic process] which affects the abundance of Cholesterol, LDL, in Serum (PMID 33993001)
- the compound results in increased positive regulation of cell death, in Liver, Cell Line (PMID 28864880)
- the compound results in increased positive regulation of cell population proliferation, in Liver, Cell Line (PMID 28864880)

Compound: 2-((6-chloro-1,1,2,2,3,3,4,4,5,5,6,6-dodecafluorohexyl)oxy)-1,1,2,2-tetrafluoroethanesulfonic acid (MeSH C588014)
